Hspg2: innate immunity interactions
Curated in InnateDB. Organism: Mus musculus.

Eed physically associates with Hspg2 (physical association). coimmunoprecipitation, stem cell, embryo, PMID 24457600